Ligand: Norizalpinin
Organism: Homo sapiens

Receptors in cell-cell communication lists:
ABCC1 (ATP-binding cassette sub-family C member 1): listed by MetaLinksDB; metabolite inhibition; score 700